Compound: Alkene
KEGG compound C01372

Properties:
* Formula: C2H2R2

Reactions:
* Alkene + Oxygen + NADH + H+ <=> Epoxide + NAD+ + H2O (R02823, EC 1.14.13.25)

Comment:
* Generic compound in reaction hierarchy

Cross-references:
* PubChem: 4570
* ChEBI: 32878
